Chaperone Mediated Autophagy
Rostock disease maps (immune cells, liver, lysosome). Organism: Homo sapiens.

Interactions:
- Protein {KFERQ motif} + HSPA8 => substrate:hspa8 (HSPA8:Protein {KFERQ motif}) (association; PMID 2799391, 2103896)
- substrate:hspa8 (HSPA8:Protein {KFERQ motif}) + LAMP2 [lyososme] => substrate:hspa8:lamp2 (Protein {KFERQ motif}:HSPA8:LAMP2) [lyososme] (association; PMID 8662539, 11208145, 2799391)
- substrate:hspa8:lamp2 (Protein {KFERQ motif}:HSPA8:LAMP2) [lyososme] => HSPA8 + substrate:lamp2 (Protein {KFERQ motif}:LAMP2) [lyososme] (dissociation; PMID 18644871)
- substrate:lamp2 (Protein {KFERQ motif}:LAMP2) [lyososme] + hsp90 (HSP90AA1:HSP90AB1) [lyososme] => substrate:lamp2:hsp90 (Protein {KFERQ motif}:LAMP2:HSP90AA1:HSP90AB1) [lyososme] (association; PMID 18927485)
- substrate:lamp2:hsp90 (Protein {KFERQ motif}:LAMP2:HSP90AA1:HSP90AB1) [lyososme] => 3xsubstrate:lamp2:hsp90 (Protein {KFERQ motif}:LAMP2:HSP90AA1:HSP90AB1) [lyososme]
- 3xsubstrate:lamp2:hsp90 (Protein {KFERQ motif}:LAMP2:HSP90AA1:HSP90AB1) [lyososme] + GFAP [lyososme] => 3xsubstrate:lamp2:hsp90:gfap (Protein {KFERQ motif}:LAMP2:HSP90AA1:HSP90AB1:GFAP) [lyososme] (association; PMID 20797626)
- HSPA8 [lyososme] + 3xsubstrate:lamp2:hsp90:gfap (Protein {KFERQ motif}:LAMP2:HSP90AA1:HSP90AB1:GFAP) [lyososme] => 3xsubstrate:lamp2:hsp90:gfap (HSPA8:Protein {KFERQ motif}:LAMP2:HSP90AA1:HSP90AB1:GFAP) [lyososme] (association; PMID 9151685, 9038169)
- 3xsubstrate:lamp2:hsp90:gfap (HSPA8:Protein {KFERQ motif}:LAMP2:HSP90AA1:HSP90AB1:GFAP) [lyososme] => substrate:hspa8 (HSPA8:Protein {KFERQ motif}) [lyososme] + lamp2:hsp90:gfap (LAMP2:HSP90AA1:HSP90AB1:GFAP) [lyososme] (dissociation; PMID 9151685, 9038169)
- lamp2:hsp90:gfap (LAMP2:HSP90AA1:HSP90AB1:GFAP) [lyososme] + GFAP {phosphorylated} [lyososme] => lamp2:hsp90:gfap:pgfap (HSP90AA1:GFAP {phosphorylated}:HSP90AB1:GFAP:LAMP2) [lyososme] (association; PMID 21282471)
- lamp2:hsp90:gfap:pgfap (HSP90AA1:GFAP {phosphorylated}:HSP90AB1:GFAP:LAMP2) [lyososme] => gfap:pgfap (GFAP {phosphorylated}:GFAP) [lyososme] + lamp2:hsp90 (HSP90AA1:HSP90AB1:LAMP2) [lyososme] (dissociation; PMID 21282471)
- lamp2:hsp90 (HSP90AA1:HSP90AB1:LAMP2) [lyososme] => LAMP2 [lyososme] + hsp90 (HSP90AA1:HSP90AB1) [lyososme] (dissociation; PMID 18644871)
- SNCA + LAMP2 [lyososme] => SNCA:LAMP2 [lyososme] (association; SNCA has more affinity with LAMP2 and thus interfer with the chaparon mediated lysosomal degradation process.; PMID 28066181)
- SNCA:LAMP2 [lyososme] inhibits substrate:hspa8:lamp2 (Protein {KFERQ motif}:HSPA8:LAMP2) [lyososme] (PMID 28066181)
- substrate:hspa8 (HSPA8:Protein {KFERQ motif}) [lyososme] => Protein {KFERQ motif} [lyososme] + HSPA8 [lyososme] (dissociation; PMID 9038169, 9151685)
- Protein {KFERQ motif} [lyososme] => (degraded) (PMID 9151685, 9038169)
- Protein {KFERQ motif} [lyososme] activates degradation of substrate [lyososme] (PMID 9151685, 9038169)
- SNCA => SNCA [lyososme] (catalysed by GBA; PMID 21282471)
- SNCA [lyososme] => (degraded) (PMID 21282471)
- SNCA => SNCA [lyososme] (several steps; catalysed by GBA {mutated}; PMID 21282471)
- GFAP [lyososme] => GFAP {phosphorylated} [lyososme] (catalysed by AKT1 {phosphorylated}; PMID 21282471, 31652893, 26436591)
- GFAP {phosphorylated} [lyososme] + EEF1A1 [lyososme] => pgfap:eef1a1 (GFAP {phosphorylated}:EEF1A1) [lyososme] (association; PMID 21282471)
- pgfap:eef1a1 (GFAP {phosphorylated}:EEF1A1) [lyososme] => GFAP {phosphorylated} [lyososme] + EEF1A1 [lyososme] (dissociation; PMID 21282471)
- EEF1A1 [lyososme] + gtp => EEF1A1:GTP (association; PMID 21282471)
- AKT1 => AKT1 {phosphorylated} (catalysed by mtor complex 2 (NAPKAP1:MLST8:MTOR:PRR5:RICTOR); PMID 31652893, 26436591)
- AKT1 {phosphorylated} => AKT1 (catalysed by PHLPP1 [lyososme]; PMID 31652893, 26436591)
- PHLPP1 => PHLPP1 [lyososme] (transport; catalysed by RAC1; PMID 31652893, 26436591)
- SNCA => SNCA (transport; PMID 28066181)

Genes: EEF1A1, HSP90AA1, HSP90AB1, HSPA8, LAMP2, GFAP, SNCA, MLST8, MTOR, PRR5, RICTOR, GBA1, AKT1, PHLPP1, RAC1

Small molecules and drugs: GTP, gtp

Outcomes and processes: degradation of substrate